Organism: Homo sapiens
Source: UniProt family, family

Members (7):
1. SENP1, SENP2, SENP3, SENP5, SENP6, SENP7, SENP8

Category: Peptidase C48